Caption: NF-kB signal transduction pathway. NF-κB protein complex (p65–p50) is bound and inhibited by IκB proteins. Pro-inflammatory cytokines, LPS, growth factors, and antigen receptors activate an IKK complex (IKKβ, IKKα, and IKKγ), which phosphorylates IκB proteins. Phosphorylation of IκB leads to its ubiquitination and proteasomal degradation, releasing NF-κB. Active NF-κB proteins are further activated by post-translational modifications (phosphorylation, acetylation, glycosylation) and translocate to the nucleus where they induce target gene expression, influencing a broad range of biological processes including innate and adaptive immunity, inflammation, stress responses, B cell development, and lymphoid organogenesis. Anti-inflammatory effects of several flavonoids have been related to the suppression of the NF-κB signal transduction pathway.
Paper: Flavonoids in Inflammatory Bowel Disease: A Review. Teresa Vezza, et al. Nutrients. 2016 Apr;8(4):211. PMC4848680, F5
Pathway figure: NF-kB signal transduction pathway
